Malondialdehyde
Pimephales promelas, Comparative Toxicogenomics Database, MeSH D008315

Effects on cell and tissue processes:
- [hydroquinone results in increased lipid oxidation] which results in increased abundance of Malondialdehyde, in Tissues (PMID 27750016)
